A compound

[Properties]
- Formula: C15H24O
- Exact mass: 220.1827
- Mol weight: 220.35

[Reactions]
- Vetispiradiene + [Reduced NADPH---hemoprotein reductase] + Oxygen <=> this compound + [Oxidized NADPH---hemoprotein reductase] + H2O (R09576, EC 1.14.14.151, 1.14.13.121)
- this compound + [Reduced NADPH---hemoprotein reductase] + Oxygen <=> Solavetivone + [Oxidized NADPH---hemoprotein reductase] + 2 H2O (R09577, EC 1.14.14.151, 1.14.13.121)

[Pathways]
- Sesquiterpenoid and triterpenoid biosynthesis (map00909)
- Biosynthesis of secondary metabolites (map01110)

[Classification]
- Phytochemical compounds > Terpenoids > Sesquiterpenoids (C15) > Bisabolanes

Name of this compound: Solavetivol
KEGG compound C19711

[Cross-references]
- PubChem: 135626179
